# SHMT1
Type: protein
Organism: Homo sapiens
Identifier: P34896
Protein name: Serine hydroxymethyltransferase, cytosolic

Curated causal relations that act on it:
1. MYC (Myc proto-oncogene protein) increases the expression of SHMT1 by transcriptional regulation.
  Evidence (PMID 18628958; Homo sapiens, P493-6 cell): Myc regulates the de novo purine and pyrimidine synthetic genes in multiple biological systems. Intriguingly, MYC was found to directly activate the expression of SHMT1, and SHMT2, which are enzymes involved in single carbon metabolism and are essential for dNTP synthesis